Pathway figure: GIT1 regulates synapse formation
Paper: Synapse formation is regulated by the signaling adaptor GIT1. Huaye Zhang, et al. J Cell Biol. 2003 Apr 14;161(1):131-142. PMC2172873, F8

Caption: GIT1 regulates synapse formation. GIT1 is targeted to synapses through the SLD. At the synapse, GIT1, or possibly other related molecules, functions as an adaptor protein recruiting exchanges factors, such as PIX, to synapses where they locally activate Rac. Locally regulated Rac activation is essential for spine morphogenesis and synapse formation. When GIT1/PIX is mislocalized from synapses, Rac is activated outside the synaptic area. Mislocalized active Rac is responsible for the increased dendritic protrusions and decreased synaptic density. Inhibition of the Rac signaling pathway results in a decrease in the density of spines and synapses. The indicated domains of GIT1 are as follows: ARF-GAP domain (ARF-GAP), ankyrin repeats (ANK), Spa2 homology domain 1 (SHD1), synaptic localization domain (SLD), and paxillin binding domain (PAX). The question mark indicates the unknown molecule that targets GIT1 to synapses.
